Cytokine
Organism: Homo sapiens
Source: UniProt keyword, keyword

Members (189):
AIMP1, ALKAL1, ALKAL2, AREG, BMP1, BMP10, BMP15, BMP2, BMP3, BMP4, BMP5, BMP6, BMP7, BMP8A, BMP8B, C17orf99, C1QTNF4, CCL1, CCL11, CCL13, CCL14, CCL15, CCL16, CCL17, CCL18, CCL19, CCL2, CCL20, CCL21, CCL22, CCL23, CCL24, CCL25, CCL26, CCL27, CCL28, CCL3, CCL3L1, CCL4, CCL4L1, CCL5, CCL7, CCL8, CD40LG, CER1, CKLF, CLCF1, CMTM1, CMTM2, CMTM3
CMTM5, CMTM7, CMTM8, CSF1, CSF2, CSF3, CTF1, CX3CL1, CXCL1, CXCL10, CXCL11, CXCL12, CXCL13, CXCL14, CXCL16, CXCL2, CXCL3, CXCL5, CXCL6, CXCL8, CXCL9, EBI3, EDA, FAM3B, FASLG, FLT3LG, GDF1, GDF10, GDF11, GDF15, GDF2, GDF3, GDF5, GDF6, GDF7, GDF9, GPI, GPR15LG, GREM1, GREM2, GRN, IFNA10, IFNA13, IFNA14, IFNA16, IFNA17, IFNA2, IFNA21, IFNA4, IFNA5
IFNA6, IFNA7, IFNA8, IFNB1, IFNE, IFNG, IFNK, IFNL1, IFNL2, IFNL3, IFNL4, IFNW1, IL10, IL11, IL12A, IL12B, IL13, IL15, IL16, IL17A, IL17B, IL17C, IL17D, IL17F, IL18, IL19, IL1A, IL1B, IL1F10, IL2, IL20, IL21, IL22, IL23A, IL24, IL25, IL26, IL27, IL3, IL31, IL32, IL33, IL34, IL36A, IL36B, IL36G, IL36RN, IL37, IL4, IL5
IL6, IL7, IL9, LEFTY1, LEFTY2, LIF, LTA, LTB, MIF, MSMP, MSTN, NAMPT, NODAL, OSM, PF4, PF4V1, PPBP, SCGB3A1, SLURP1, SPP1, TAFA5, THNSL2, THPO, TNF, TNFSF10, TNFSF11, TNFSF12, TNFSF13, TNFSF13B, TNFSF14, TNFSF15, TNFSF18, TNFSF4, TNFSF8, TNFSF9, TSLP, VSTM1, XCL1, XCL2